BR serine/threonine kinase 2
Class: enzyme
Family: BRSK subfamily
Genes: human BRSK2; mouse Brsk2; rat Brsk2

Ligands:
1. CCT244747 (inhibitor, inhibition; human; PMID 23082860)
2. SU6656 (inhibitor, inhibition; pIC50 7.0; human; PMID 17850214)